microRNA: mmu-miR-1905
Species: Mus musculus
Database: miRTarBase
Content: experimentally tested microRNA to target interactions; genes are those of the organism named

Weak evidence from HITS-CLIP, PMID 21258322 (2):
- Banp (BTG3 associated nuclear protein)
- Comt (catechol-O-methyltransferase)

Weak evidence from HITS-CLIP, PMID 23142080 (1):
- Zmiz1 (zinc finger, MIZ-type containing 1)

Weak evidence from HITS-CLIP, PMID 25083871 (6):
- Trmt11 (tRNA methyltransferase 11)
- F10 (coagulation factor X)
- Cops2 (COP9 signalosome subunit 2)
- Abcb11 (ATP-binding cassette, sub-family B member 11)
- Gfpt1 (glutamine fructose-6-phosphate transaminase 1)
- Pdxdc1 (pyridoxal-dependent decarboxylase domain containing 1)
